EC 3.2.1.166: heparanase (BRENDA) (part 2 of 4)
Reaction: endohydrolysis of (1->4)-beta-D-glycosidic bonds of heparan sulfate chains in heparan sulfate proteoglycan

Hammond, E.; Li, C.P.; Ferro, V. Development of a colorimetric assay for heparanase activity suitable for kinetic analysis and inhibitor screening (2009), Anal. Biochem., 396, 112-116.
Organisms: Homo sapiens
Protein: HPSE (Q9Y251)
Substrates and products: methyl 2-deoxy-6-O-sulfo-2-(sulfoamino)-alpha-D-glucopyranosyl-(1,4)-beta-D-glucopyranuronosyl-(1,4)-2-deoxy-3,6-di-O-sulfo-2-(sulfoamino)-D-glucopyranosyl-(1,4)-2-O-sulfo-alpha-L-idopyranuronosyl-(1,4)-2-deoxy-6-O-sulfo-2-(sulfoamino)-alpha-D-glucopyranoside + H2O -> 4-O-[2-deoxy-6-O-sulfo-2-(sulfoamino)-alpha-D-glucopyranosyl]-D-glucopyranuronic acid + methyl 2-deoxy-3,6-di-O-sulfo-2-(sulfoamino)-D-glucopyranosyl-(1,4)-2-O-sulfo-alpha-L-idopyranuronosyl-(1,4)-2-deoxy-6-O-sulfo-2-(sulfoamino)-alpha-D-glucopyranoside (i.e. fondaparinux)
Inhibitors (-): heparanase inhibitor PI-88 (a mixture of highly sulfated, monophosphorylated mannose oligosaccharides, derived from the extracellular phosphomannan of the yeast Pichia holstii, with potential antiangiogenic activity); a simple, accurate, and robust biochemical assay for heparanase activity that uses a commercially available homogeneous substrate (fondaparinux) with a single enzymatic cleavage point and, thus, does not have the problems associated with using heparan sulfate-based assays. The assay is suitable for testing heparanase inhibitors and could easily be adapted for use in high-throughput screening applications
Ki: 0.0000079 mM for heparanase inhibitor PI-88 (pH 5.0, 37°C)
IC50: 0.000025 mM for heparanase inhibitor PI-88 (pH 5.0, 37°C)
KM: 0.046 mM for methyl 2-deoxy-6-O-sulfo-2-(sulfoamino)-alpha-D-glucopyranosyl-(1,4)-beta-D-glucopyranuronosyl-(1,4)-2-deoxy-3,6-di-O-sulfo-2-(sulfoamino)-D-glucopyranosyl-(1,4)-2-O-sulfo-alpha-L-idopyranuronosyl-(1,4)-2-deoxy-6-O-sulfo-2-(sulfoamino)-alpha-D-glucopyranoside (pH 5.0, 37°C, i.e. fondaparinux)
kcat: 3.5 s-1 for methyl 2-deoxy-6-O-sulfo-2-(sulfoamino)-alpha-D-glucopyranosyl-(1,4)-beta-D-glucopyranuronosyl-(1,4)-2-deoxy-3,6-di-O-sulfo-2-(sulfoamino)-D-glucopyranosyl-(1,4)-2-O-sulfo-alpha-L-idopyranuronosyl-(1,4)-2-deoxy-6-O-sulfo-2-(sulfoamino)-alpha-D-glucopyranoside (pH 5.0, 37°C, i.e. fondaparinux)
Specific activity: a simple, accurate, and robust biochemical assay for heparanase activity that uses a commercially available homogeneous substrate (fondaparinux) with a single enzymatic cleavage point and, thus, does not have the problems associated with using heparan sulfate-based assays
pH optimum: 5 (assay at)
Temperature optimum: 37 °C (assay at)
Application: analysis (a simple, accurate, and robust biochemical assay for heparanase activity that uses a commercially available homogeneous substrate (fondaparinux) with a single enzymatic cleavage point and, thus, does not have the problems associated with using heparan sulfate-based assays. The assay is suitable for testing heparanase inhibitors and could easily be adapted for use in high-throughput screening applications)

Poon, I.K.; Yee, D.Y.; Jones, A.L.; Wood, R.J.; Davis, D.S.; Freeman, C.; Parish, C.R.; Hulett, M.D. Histidine-rich glycoprotein binds heparanase and regulates its enzymatic activity and cell surface interactions (2010), Int. J. Biochem. Cell Biol., 42, 1507-1516.
Organisms: Homo sapiens
Protein: HPSE (Q9Y251)
Activators (+): histidine-rich glycoprotein (GeneBank accession number: BAA21613. Directly interacts with platelet-derived heparanase and enhances its enzymatic activity)
Function: physiological function (histidine-rich glycoprotein interferes with heparanase binding to cell surface receptors, particularly heparan sulfate proteoglycans. Thus, the interaction between histidine-rich glycoprotein and heparanase can potentially regulate the role of heparanase in a variety of physiological and pathological conditions)
Source tissue: blood platelet

Peterson, S.B.; Liu, J. Unraveling the specificity of heparanase utilizing synthetic substrates (2010), J. Biol. Chem., 285, 14504-14513.
Organisms: Homo sapiens
Protein: HPSE (Q9Y251)
Substrates and products: the substrate that carries the repeating unit of IdoA2S-GlcNS is completely resistant to the heparanase digestion. The polysaccharide with repeating units of GlcA-GlcNAc6S is not a a substrate. No activity with heparosan; [GlcAbeta(1,4)GlcNSO3H-3SO3Halpha(1,4)]m-GlcAbeta(1,4)GlcNSO3H-3SO3Halpha(1,4)-[GlcAbeta(1,4)GlcNSO3H-3SO3H]n + H2O -> [GlcAbeta(1,4)GlcNSO3H-3SO3Halpha(1,4)]m-GlcA + GlcNSO3H-3SO3Halpha(1,4)-[GlcAbeta(1,4)GlcNSO3H-3SO3H]n (both N- and O-sulfations (either 6-O-sulfation or 3-O-sulfation) are required for the cleavage by heparanase. Structural moiety recognized by heparanase includes a GlcA unit and GlcNS unit carrying O-sulfations. The enzyme proves to be promiscuous in the aspect of the type and location of O-sulfation required for recognition); [GlcAbeta(1,4)GlcNSO3H-6SO3Halpha(1,4)]m-GlcAbeta(1,4)GlcNSO3H-6SO3Halpha(1,4)-[GlcAbeta(1,4)GlcNSO3H-6SO3H]n + H2O -> [GlcAbeta(1,4)GlcNSO3H-6SO3Halpha(1,4)]m-GlcA + GlcNSO3H-6SO3Halpha(1,4)-[GlcAbeta(1,4)GlcNSO3H-3SO3H]n (both N- and O-sulfations (either 6-O-sulfation or 3-O-sulfation) are required for the cleavage by heparanase. Structural moiety recognized by heparanase includes a GlcA unit and GlcNS unit carrying O-sulfations. The enzyme proves to be promiscuous in the aspect of the type and location of O-sulfation required for recognition); [GlcAbeta(1,4)GlcNSO3Halpha(1,4)]m-GlcAbeta(1,4)GlcNSO3Halpha(1,4)-[GlcAbeta(1,4)GlcNSO3H]n + H2O -> [GlcAbeta(1,4)-GlcNSO3Halpha(1,4)]m-GlcA + GlcNSO3Halpha(1,4)-[GlcAbeta(1,4)GlcNSO3H]n (heparanase does not cleave the linkage of GlcA2S-GlcNS but rather cleaves the linkage of GlcA-GlcNS nearby)
Inhibitors (-): (IdoA2S-GlcNS)n (polysaccharide containing IdoA2S-GlcNS repeating unit, inhibits the activity of heparanase); polysacchride with repeating disaccharide units of GlcA-GlcNAc or polysaccharide with repeating units of GlcA-GlcNAc6S do not inhibit activity of heparanase
pH optimum: 6 (assay at)
Cloning: expression in CHO cells

Smith, P.N.; Freeman, C.; Yu, D.; Chen, M.; Gatenby, P.A.; Parish, C.R.; Li, R.W. Heparanase in primary human osteoblast (2010), J. Orthop. Res., 28, 1315-1322.
Organisms: Homo sapiens
Protein: HPSE (Q9Y251)
Source tissue: osteoblast (isolated from trabecular bone specimens of patients with osteoporosis and from healthy subjects)
Application: medicine (upregulation of heparanase may be a novel therapeutic approach in the prevention and treatment of osteoporosis)
Names used: heparanase; HPSE

Zheng, L.D.; Jiang, G.S.; Pu, J.R.; Mei, H.; Dong, J.H.; Hou, X.H.; Tong, Q.S. Stable knockdown of heparanase expression in gastric cancer cells in vitro (2009), World J. Gastroenterol., 15, 5442-5448.
Organisms: Homo sapiens
Protein: HPSE (Q9Y251)
Function: malfunction (stable knockdown of HPA expression decreases the in vitro invasive, metastatic and angiogenetic capabilities of gastric cancer cells)
Source tissue: SGC-7901 cell

Cui, H.; Shao, C.; Liu, Q.; Yu, W.; Fang, J.; Yu, W.; Ali, A.; Ding, K. Heparanase enhances nerve growth factor induced PC12 cell neuritogenesis via the p38 MAPK pathway (2011), Biochem. J., 440, 273-282.
Organisms: Rattus norvegicus
Substrates and products: heparan sulfate proteoglycan + H2O -> ?
Inhibitors (-): suramin
Function: malfunction (heparanase knockdown impairs neurite outgrowth induced by nerve growth factor); physiological function (heparanase promotes the nerve growth factor-induced neuritogenesis via MAPK p38 pathway)
Expression: up-regulated (heparanase expression is induced by nerve growth factor)
Source tissue: PC-12 cell
Variants: Y156A (enzymatically inactive proenzyme)
Subunits: x * 50000, SDS-PAGE
Molecular weight: 50000 Da (x * 50000, SDS-PAGE)

Masola, V.; Gambaro, G.; Tibaldi, E.; Onisto, M.; Abaterusso, C.; Lupo, A. Regulation of heparanase by albumin and advanced glycation end products in proximal tubular cells (2011), Biochim. Biophys. Acta, 1813, 1475-1482.
Organisms: Homo sapiens
Substrates and products: syndecan-1 + H2O -> ?
Inhibitors (-): sulodexide
Function: physiological function (over-expression of heparanase is responsible for heparan sulfate reduction via its endoglycosidase activity and its capacity to regulate the heparan sulfate-proteoglycans core protein. Heparanase regulates the gene expression of syndecan-1. The enzyme is relevant to the progression of diabetic nephropathytake and takes part in several processes, e.g. extracellular-matrix remodeling and cell-cell crosstalk, via its heparan sulfate endoglycosidase activity and capacity to regulate the expression of the heparan sulfate-proteoglycan syndecan-1)
Expression: up-regulated (bovine serum albumin and advanced glycation end-product, but not high glucose levels, increase heparanase expression in adult tubular cells via the AKT/PI3K signaling pathway 1.68 and 2.81times, respectively)
Source tissue: HEK-293 cell; HK-2 cell; renal proximal tubule
Names used: heparan sulfate glycosidase; heparanase-1; HPSE

Zhang, Y.; Ryan, D.; Bower, K.; Ilan, N.; Vlodavsky, I.; Laurie, G. Focus on molecules: Heparanase (2010), Exp. Eye Res., 91, 476-477.
Organisms: Homo sapiens
Protein: HPSE (Q9Y251)
Substrates and products: heparansulfate proteoglycan + H2O -> ?; insulin-like growth factor 2 receptor + H2O -> ?; low density receptor-related protein-1 + H2O -> ?; the enzyme specifically cleaves the glycol-bond between D-glucuronic acid and N-sulfo glucosamine units leaving 4000-5000 Da stubs attached to the core protein; syndecan-1 + H2O -> ?
Function: physiological function (heparanase/MAPK1 signaling up regulates MMP9 and uPAR causing temporary loss of cell surface syndecan-1. Heparanase also activates AKT, P38, RAC1, PKC, and Src, thereby stimulating syndecan clustering, cell adhesion and tumorigenicity. Chronically elevated heparanase augments heparan sulfate 6-O-sulfation of syndecan-1, increases affinity for FGF1 and 2, and associates with tumor angiogenesis and metastatic potential)
Expression: up-regulated (heparanase is upregulated in primary human tumors)
Source tissue: choroid; corneal epithelium; lacrimal gland; lens; retinal pigment epithelium; saliva; tear
Subunits: x * 65000, SDS-PAGE; x * 57700, calculated from amino acid sequence; heterodimer (1 * 50000 + 1 * 8000)
Molecular weight: 8000 Da (1 * 50000 + 1 * 8000); 50000 Da (1 * 50000 + 1 * 8000); 57700 Da (x * 57700, calculated from amino acid sequence); 65000 Da (x * 65000, SDS-PAGE)
pI: 9.2 (calculated from amino acid sequence)
Names used: HPSE

Barash, U.; Cohen-Kaplan, V.; Arvatz, G.; Gingis-Velitski, S.; Levy-Adam, F.; Nativ, O.; Shemesh, R.; Ayalon-Sofer, M.; Ilan, N.; Vlodavsky, I. A novel human heparanase splice variant, T5, endowed with protumorigenic characteristics (2010), FASEB J., 24, 1239-1248.
Organisms: Homo sapiens
Function: malfunction (heparanase variant T5 overexpression results in increased cell proliferation and larger colonies in soft agar, mediated by Src activation); physiological function (heparanase variant T5 activates Src and facilitates cell proliferation and enhances myeloma xenograft development)
Expression: up-regulated (heparanase variant T5 expression is up-regulated in 75% of human renal cell carcinoma biopsies)
Source tissue: CAG cell; Colo-205 cell; HT-29 cell; MDA-MB-231 cell; not detected in JAR cells; PANC-1 cell; PC-3 cell; renal cell carcinoma cell; U-87MG cell
Subunits: x * 15000, heparanase splice variant T5, SDS-PAGE
Molecular weight: 15000 Da (x * 15000, heparanase splice variant T5, SDS-PAGE)
Names used: T5 (enzymatically inactive splice variant of human heparanase, in which 144 bp of intron 5 are joined with exon 4)

Barash, U.; Cohen-Kaplan, V.; Dowek, I.; Sanderson, R.D.; Ilan, N.; Vlodavsky, I. Proteoglycans in health and disease: new concepts for heparanase function in tumor progression and metastasis (2010), FEBS J., 277, 3890-3903.
Organisms: Homo sapiens
Function: physiological function (heparanase activity correlates with the metastatic potential of tumor-derived cells. Heparanase activity is implicated in neovascularization, inflammation and autoimmunity, involving the migration of vascular endothelial cells and activated cells of the immune system. Heparan sulfate cleavage by heparanase is required for structural remodeling of the extracellular matrix. Inactive heparanase facilitates adhesion and migration of primary endothelial cells and promotes phosphorylation of signaling molecules such as Akt and Src, facilitating gene transcription (i.e. vascular endothelial growth factor) and phosphorylation of selected Src substrates (i.e. endothelial growth factor receptor). Heparanase upregulates both the expression and shedding of syndecan-1 from the surface of myeloma cells)
Expression: up-regulated (heparanase is upregulated in essentially all human carcinomas)
Source tissue: squamous cell carcinoma cell
Subunits: x * 50000, SDS-PAGE
Molecular weight: 50000 Da (x * 50000, SDS-PAGE)
Application: medicine (increased heparanase levels are most often associated with reduced patient survival post operation, increased tumor metastasis and higher microvessel density)

Miller, J.D.; Clabaugh, S.E.; Smith, D.R.; Stevens, R.B.; Wrenshall, L.E. Interleukin-2 is present in human blood vessels and released in biologically active form by heparanase (2012), Immunol. Cell Biol., 90, 159-167.
Organisms: Homo sapiens
Inhibitors (-): PI-88 (competitive inhibitor of heparanase)
Function: physiological function (biologically active interleukin-2 is released from the surface of endothelial cells and smooth muscle cells lining blood vessels by heparanase)
Source tissue: blood vessel; CTLL-2 cell
Subunits: x * 51000, active enzyme form, SDS-PAGE; x * 65000, inactive proenzyme, SDS-PAGE
Molecular weight: 51000 Da (x * 51000, active enzyme form, SDS-PAGE); 65000 Da (x * 65000, inactive proenzyme, SDS-PAGE)

Levy-Adam, F.; Feld, S.; Cohen-Kaplan, V.; Shteingauz, A.; Gross, M.; Arvatz, G.; Naroditsky, I.; Ilan, N.; Doweck, I.; Vlodavsky, I. Heparanase 2 interacts with heparan sulfate with high affinity and inhibits heparanase activity (2010), J. Biol. Chem., 285, 28010-28019.
Organisms: Homo sapiens
Substrates and products: extracellular matrix + H2O -> ?
Inhibitors (-): the full-length heparanase 2c protein inhibits heparanase enzymatic activity, likely due to its high affinity to heparin and heparan sulfate and its ability to associate physically with heparanase
Localisation: lysosome
Source tissue: CAL-27 cell; tongue cancer cell; U-87MG cell
Subunits: x * 50000, active enzyme, SDS-PAGE
Molecular weight: 50000 Da (x * 50000, active enzyme, SDS-PAGE)

Ramani, V.C.; Yang, Y.; Ren, Y.; Nan, L.; Sanderson, R.D. Heparanase plays a dual role in driving hepatocyte growth factor (HGF) signaling by enhancing HGF expression and activity (2011), J. Biol. Chem., 286, 6490-6499.
Organisms: Homo sapiens
Function: physiological function (heparanase plays a dual role in driving hepatocyte growth factor signaling by enhancing hepatocyte growth factor expression and activity. Heparanase mediates enhanced syndecan-1 shedding. Although heparanase enzyme activity is required for enhanced syndecan-1 shedding, the active enzyme is not required for enhanced hepatocyte growth factor synthesis)
Source tissue: CAG cell
Names used: HPSE

Lerner, I.; Hermano, E.; Zcharia, E.; Rodkin, D.; Bulvik, R.; Doviner, V.; Rubinstein, A.M.; Ishai-Michaeli, R.; Atzmon, R.; Sherman, Y.; Meirovitz, A.; Peretz, T.; Vlodavsky, I.; Elkin, M. Heparanase powers a chronic inflammatory circuit that promotes colitis-associated tumorigenesis in mice (2011), J. Clin. Invest., 121, 1709-1721.
Organisms: Homo sapiens
Substrates and products: heparan sulfate proteoglycan + H2O -> ?
Function: physiological function (heparanase is constantly overexpressed and activated throughout ulcerative colitis. Heparanase powers a chronic inflammatory circuit that promotes colitis-associated tumorigenesis. Heparanase overexpression markedly increases the incidence and severity of colitis-associated colonic tumors. Heparanase overexpression directly affects macrophage recruitment and activation)
Expression: up-regulated (expression of the enzyme heparanase is clearly linked to colon carcinoma progression)
Source tissue: colonic cancer cell
Subunits: x * 50000, N-terminally processed heparanase, SDS-PAGE
Molecular weight: 50000 Da (x * 50000, N-terminally processed heparanase, SDS-PAGE)
Cloning: expressed in Mus musculus

Bitan, M.; Weiss, L.; Reibstein, I.; Zeira, M.; Fellig, Y.; Slavin, S.; Zcharia, E.; Nagler, A.; Vlodavsky, I. Heparanase upregulates Th2 cytokines, ameliorating experimental autoimmune encephalitis (2010), Mol. Immunol., 47, 1890-1898.
Organisms: Mus musculus
Function: physiological function (heparanase upregulates Th2 cytokines resulting in inhibition of the inflammatory lesion of experimental autoimmune encephalitis. Heparanase inhibits mitogen-induced splenocyte proliferation and mixed lymophocyte reaction through modulation of their repertoire of cytokines indicated by a marked increase in the levels of interleukin-4, interleukin-6 and interleukin-10, and a parallel decrease in interleukin-12 and tissue necrosis factor-alpha)
Subunits: heterodimer (1 * 50000 + 1 * 8000, SDS-PAGE)
Molecular weight: 8000 Da (1 * 50000 + 1 * 8000, SDS-PAGE); 50000 Da (1 * 50000 + 1 * 8000, SDS-PAGE)

Planer, D.; Metzger, S.; Zcharia, E.; Wexler, I.D.; Vlodavsky, I.; Chajek-Shaul, T. Role of heparanase on hepatic uptake of intestinal derived lipoprotein and fatty streak formation in mice (2011), PLoS ONE, 6, e18370.
Organisms: Homo sapiens
Function: physiological function (heparanase over-expression results in reduced hepatic clearance of postprandial lipoproteins and higher levels of fasting and postprandial serum triglycerides. Heparanase over-expression also induces formation of fatty streaks in the aorta)
Cloning: expressed in Mus musculus

Wilson, J.C.; Laloo, A.E.; Singh, S.; Ferro, V. 1H NMR spectroscopic studies establish that heparanase is a retaining glycosidase (2014), Biochem. Biophys. Res. Commun., 443, 185-188.
Organisms: Homo sapiens
Natural substrates and products: heparanase is an endo-beta-glucuronidase that cleaves heparan sulfate side chains of proteoglycans in basement membranes and the extracellular matrix
Substrates and products: fondaparinux + H2O -> 2N-sulfo-6-O-sulfo-alpha-D-GlcN-(1->4)-beta-GlcA + a trisaccharide (a pentasaccharide substrate, heparanase is a retaining glycosidase, NMR spectroscopic analysis, overview); the enzyme hydrolyses the glycosidic bond between the (1->4)-alpha-GlcA and the 2-N-sulfo-3,6-di-O-sulfo-(1->4)-alpha-D-GlcN
Function: evolution (the enzyme belongs to the clan A glycoside hydrolase family 79, GH79); physiological function (the enzyme is implicated in several diverse pathological processes associated with extracellular matrix degradation such as metastasis, inflammation and angiogenesis)
pH optimum: 5 (assay at)
Temperature optimum: 37 °C (assay at)
Cloning: expression of the enzyme in Spodoptera frugiperda Sf9 cells and secretion to the cell culture medium
Application: drug development (heparanase is an important target for anti-cancer and anti-inflammatory drug discovery)

Fernandes dos Santos, T.C.; Gomes, A.M.; Paschoal, M.E.; Stelling, M.P.; Rumjanek, V.M.; Junior, A.d.o.R.; Valiante, P.M.; Madi, K.; Pereira de Souza, H.S.; Pavao, M.S.; Castelo-Branco, M.T. Heparanase expression and localization in different types of human lung cancer (2014), Biochim. Biophys. Acta, 1840, 2599-2608.
Organisms: Homo sapiens
Function: physiological function (heparanase is the only known mammalian glycosidase capable of cleaving heparan sulfate chains. The expression of this enzyme is associated with tumor development because of its ability to degrade extracellular matrix and promote cell invasion)
Localisation: cytoplasm; nucleus
Source tissue: carcinoma cell (14 adenocarcinomas, 13 squamous cell carcinomas, 5 large cell carcinomas, and 5 small cell carcinomas. All of the tumor types express heparanase, which is predominantly localized within the cytoplasm and nucleus. Squamous cell carcinomas, large cell carcinomas, and small cell carcinomas have a similar subcellular distribution of heparanase to adenocarcinomas but the distribution is less widespread); lung cancer cell (heparanase expression in lung cancer samples to understand lung tumor progression and malignancy, overview. Heparanase expression tends to correlate with tumor node metastasis staging in non-small cell lung carcinoma)

Masola, V.; Zaza, G.; Secchi, M.F.; Gambaro, G.; Lupo, A.; Onisto, M. Heparanase is a key player in renal fibrosis by regulating TGF-beta expression and activity (2014), Biochim. Biophys. Acta, 1843, 2122-2128.
Organisms: Homo sapiens
Inhibitors (-): low molecular weight heparin
Function: malfunction (the lack of heparanase or its inhibition prevents the increased synthesis of TGF-beta by tubular cells in response to pro-fibrotic stimuli such as FGF-2, advanced glycosylation end products and albumin overload. TGF-beta induces an autocrine loop to sustain its signal, whereas the lack of the enzyme partially interferes with this autocrine loop); physiological function (heparanase is a key player in renal fibrosis by regulating TGF-beta expression and activity, overview. Heparanase is an endo-beta-D-glucuronidase that cleaves heparan-sulfate thus regulating the bioavailability of growth factors (FGF-2, TGF-beta). The enzyme controls FGF-2-induced epithelial-mesenchymal transition in tubular cells and is necessary for the development of diabetic nephropathy in mice.)
Expression: no effect by TGF-beta on the enzyme expression in enzyme-silenced cells
Source tissue: epithelium; HK-2 cell; kidney; mesenchyme; renal tubule
Variants: reduced enzyme expression in enzyme-silenced cells
pH optimum: 7.4 (assay at)
Temperature optimum: 37 °C (assay at)
Names used: HPSE

Mosulen, S.; Pineda-Lucena, A.; Carbajo, R.J. Chemical shift assignments and secondary structure of the surrogate domain for drug discovery studies of human heparanase (2014), Biomol. NMR Assign., 9, 15-19.
Organisms: Homo sapiens
Function: residues Glu225 and Glu343 are critical in its catalytic mechanism. Two heparan sulfate binding sites are formed by Lys158-Asp171 and Gln270-Lys280; physiological function (heparanase is an endoglycosidase that specifically degrades heparan sulfate, one of the main components of the extracellular matrix. Heparanase is implicated in cancer processes such as tumour formation, angiogenesis and metastasis)
Subunits: heterodimer (1 * 45000, glycosylated subunit formed by residues Lys158-Ile543, + 1 * 8000, formed by residues Gln36-Glu109, SDS-PAGE); chemical shift assignments, secondary structure and chemical shift deviations from random coil of the domain of human heparanase comprising residues Lys158-Lys417, overview
Molecular weight: 8000 Da (1 * 45000, glycosylated subunit formed by residues Lys158-Ile543, + 1 * 8000, formed by residues Gln36-Glu109, SDS-PAGE); 45000 Da (1 * 45000, glycosylated subunit formed by residues Lys158-Ile543, + 1 * 8000, formed by residues Gln36-Glu109, SDS-PAGE)
Cloning: expression of an N-terminally His-tagged truncated enzyme form, residues 36-543, containing a TEV protease cleavage site, in Escherichia coli strain BL21-CodonPlus (DE3)-RIL
Purification: recombinant N-terminally His-tagged truncated enzyme form from Escherichia coli strain BL21-CodonPlus (DE3)-RIL by nickel affinity chromatography and dialysis
Application: drug development (the enzyme is a very attractive target in drug discovery)

Gozalbes, R.; Mosulen, S.; Orti, L.; Rodriguez-Diaz, J.; Carbajo, R.J.; Melnyk, P.; Pineda-Lucena, A. Hit identification of novel heparanase inhibitors by structure- and ligand-based approaches (2013), Bioorg. Med. Chem., 21, 1944-1951.
Organisms: Homo sapiens
Inhibitors (-): (2E)-N-(3,4-dichlorophenyl)-3-[3-fluoro-4-[5-(2-oxopropyl)-1,3-benzoxazol-2-yl]phenyl]prop-2-enamide; (3R,5S)-8-nonyl-9-oxo-1,6-dioxaspiro[4.4]non-7-ene-2,2,3-tricarboxylic acid; (3S,4S,5R,6R)-4,5-dihydroxy-6-[(trifluoroacetyl)amino]piperidine-3-carboxylic acid; (3S,4S,5R,6R)-6-(acetylamino)-4,5-dihydroxypiperidine-3-carboxylic acid; (5R)-3-heptadecanoyl-5-(hydroxymethyl)-4-methoxyfuran-2(5H)-one; (5R)-4-(benzyloxy)-3-heptadecanoyl-5-(hydroxymethyl)furan-2(5H)-one; (5S)-8-nonyl-9-oxo-1,6-dioxaspiro[4.4]non-7-ene-2,2,3-tricarboxylic acid; 1,3-bis[4-(1H-benzimidazol-2-yl)phenyl]urea; 1,3-bis[4-(5,6-dimethyl-1H-benzimidazol-2-yl)phenyl]urea; 1-[2-([3-[(7-chloroquinolin-4-yl)amino]-5-(hydroxymethyl)benzyl]amino)prop-2-en-1-yl]piperidin-4-ol; 1-[3-[(7-chloroquinolin-4-yl)amino]-5-([[3-(piperidin-1-yl)prop-1-en-2-yl]amino]methyl)benzyl]piperidin-4-ol; 2-[(3-[4-[3-(4-chloro-2-cyclohexylphenoxy)-5-nitrophenoxy]phenyl]propanoyl)amino]ethanesulfonic acid; 2-[2-methoxy-5-(5-phenyl-1,3-benzoxazol-2-yl)-4-(propylamino)phenyl]-1,3-dioxo-2,3-dihydro-1H-isoindole-5-carboxylic acid; 2-[3-(1,3-benzoxazol-2-yl)phenyl]-1,3-dioxo-2,3-dihydro-1H-indene-5-carboxylic acid; 2-[3-[5-(4-chlorophenyl)-1,3-benzoxazol-2-yl]-4-(propylamino)phenyl]-1,3-dioxo-2,3-dihydro-1H-isoindole-5-carboxylic acid; 2-[3-[5-(4-fluorophenyl)-1,3-benzoxazol-2-yl]-4-(propylamino)phenyl]-1,3-dioxo-2,3-dihydro-1H-isoindole-5-carboxylic acid; 2-[4-[4-(6-amino-1H-benzimidazol-2-yl)phenoxy]phenyl]-1H-benzimidazol-5-amine; 3-heptadecanoyl-4-hydroxy-5-(hydroxymethyl)furan-2(5H)-one; 3-[(7-chloroquinolin-4-yl)amino]-N-[2-(dimethylamino)ethyl]-5-([[3-(piperidin-1-yl)prop-1-en-2-yl]amino]methyl)benzamide; 3-[(7-chloroquinolin-4-yl)amino]-N-[2-(morpholin-4-yl)ethyl]-5-([[3-(piperidin-1-yl)prop-1-en-2-yl]amino]methyl)benzamide; 4-[(4-carboxy-3-hydroxy-5-methylphenoxy)carbonyl]-3-hydroxy-5-pentadecylphenyl beta-D-glucopyranosiduronic acid; 4-[(4-carboxy-3-hydroxy-5-methylphenoxy)carbonyl]-3-hydroxy-5-pentadecylphenyl methyl beta-D-glucopyranosiduronate; 4-[(7-chloroquinolin-4-yl)amino]-2-(pyrrolidin-1-ylmethyl)phenol; 4-[(7-chloroquinolin-4-yl)amino]phenol; 4-[[5-(3,6-dibromo-9H-fluoren-9-yl)-4-hydroxy-2-(2-phenylethyl)pentanethioyl]amino]benzenesulfonic acid; 5-bromo-2-hydroxy-N-[(E)-(3-[2-[(4-methylphenyl)amino]-2-oxoethyl]-2-oxo-2,3-dihydro-1H-inden-1-ylidene)methyl]benzamide; 5-[3-(2-methylidenenonadecyl)-5-oxo-4,5-dihydro-1H-pyrazol-1-yl]-2-phenoxybenzenesulfonic acid; 7-chloro-N-[3-([[3-(piperidin-1-yl)prop-1-en-2-yl]amino]methyl)-5-([[3-(piperidin-1-yl)prop-1-en-2-yl]oxy]methyl)phenyl]quinolin-4-amine; 7-chloro-N-[3-[(diethylamino)methyl]-4-(morpholin-4-yl)phenyl]quinolin-4-amine; 7-chloro-N-[4-(furan-2-yl)-3-(pyrrolidin-1-ylmethyl)phenyl]quinolin-4-amine; 7-chloro-N-[4-ethoxy-3-(pyrrolidin-1-ylmethyl)phenyl]quinolin-4-amine; amodiaquine (an antimalarial drug); astemizole; cisapride; hesperidin; labetalol; metergoline; screening of a virtual inhibitor library composed of 27 known heparanase inhibitors and a commercial collection of drugs and drug-like compounds, overview. A subset of fourteen 4-arylaminoquinolines from a global set of 249 analogues of amodiaquine is selected based on the application of in silico models, a QSAR solubility prediction model and a chemical diversity analysis. Some of these compounds displayed binding affinities in the micromolar range. Structure-activity relationships around the amodiaquine scaffold, overview; N'-[3-[(7-chloroquinolin-4-yl)amino]-5-([[3-(piperidin-1-yl)prop-1-en-2-yl]amino]methyl)benzyl]-N,N-dimethylethane-1,2-diamine; N-[4-([[4-(1H-benzimidazol-2-yl)phenyl]amino]methyl)phenyl]-3-bromo-4-methoxybenzamide; N-[4-([[5-(1H-benzimidazol-2-yl)pyridin-2-yl]amino]methyl)phenyl]-3-bromo-4-methoxybenzamide; N-[4-bromo-3-[(diethylamino)methyl]phenyl]-7-chloroquinolin-4-amine; naringin; PI-88; [2-(2-carboxybenzoyl)-6-(phenylsulfanyl)phenyl](hydroxy)oxoammonium; [3-[(7-chloroquinolin-4-yl)amino]-5-([[3-(morpholin-4-yl)prop-1-en-2-yl]amino]methyl)phenyl]methanol
Inhibitors (-): [3-[(7-chloroquinolin-4-yl)amino]-5-([[3-(piperidin-1-yl)prop-1-en-2-yl]amino]methyl)phenyl](morpholin-4-yl)methanone; [4-(5-[2-chloro-4-[(4-chlorobenzoyl)amino]phenyl]furan-2-yl)-1,3-thiazol-2-yl]acetic acid; [4-[5-(2,4-dichlorophenyl)furan-2-yl]-1,3-oxazol-2-yl]acetic acid; [4-[5-(4-[[(2E)-3-(4-bromophenyl)prop-2-enoyl]amino]-2-chlorophenyl)furan-2-yl]-1,3-thiazol-2-yl]acetic acid
IC50: dissociation constants, overview
Function: three-dimensional sequence homology modelling, overview. Two essential acidic residues are Glu225 and Glu343, which are involved in the catalytic mechanism, acting as a proton donor and a nucleophile, respectively; physiological function (heparanase is a key enzyme involved in the dissemination of metastatic cancer cells)
Subunits: heterodimer (1 * 45000, glycosylated subunit, + 1 * 8000, non-covalently binding, SDS-PAGE)
Molecular weight: 8000 Da (1 * 45000, glycosylated subunit, + 1 * 8000, non-covalently binding, SDS-PAGE); 45000 Da (1 * 45000, glycosylated subunit, + 1 * 8000, non-covalently binding, SDS-PAGE)
Cloning: recombinant expression of the His-tagged enzyme from pET-15b expression vector containing a TEV cleavage site in Escherichia coli BL21-DE3 codon plus
Purification: recombinant His-tagged enzyme from Escherichia coli BL21-DE3 codon plus by metal affinity chromatography

Winkler, S.; Schweiger, D.; Wei, Z.; Rajkovic, E.; Kungl, A.J. Bacterial expression and functional reconstitution of human heparanase (2014), Carbohydr. Res., 389, 72-77.
Organisms: Homo sapiens
Function: physiological function (human heparanase is a heparan sulfate degrading enzyme located in the extracellular matrix playing a decisive role in angiogenesis and tumor metastasis)
Localisation: extracellular matrix
Post-translational modification: proteolytic modification (the 65 kDa precursor polypeptide that is enzymatically inactive. Proteolytic excision by cathepsin L of a 48 amino acid peptide yields an active heterodimer comprising 8 and 50 kDa subunits)
Subunits: heterodimer (1 * 50000 + 1 * 8000, SDS-PAGE); monomer (1 * 65000, precursor polypeptide, SDS-PAGE)
Molecular weight: 8000 Da (1 * 50000 + 1 * 8000, SDS-PAGE); 50000 Da (1 * 50000 + 1 * 8000, SDS-PAGE); 65000 Da (1 * 65000, precursor polypeptide, SDS-PAGE)
pH optimum: 4.2 (assay at)
Temperature optimum: 37 °C (assay at)
Cloning: recombinant expression of His-tagged smaller 8 kDa subunit in Escherichia coli strain BL21 (DE3)plysS
Purification: purifiecation of the His-tagged smaller subunit fragment of the human heparanase to homogeneity by immobilized metal affinity chromatography and dialysis from Escherichia coli strain BL21 (DE3)plysS

Lerner, I.; Zcharia, E.; Neuman, T.; Hermano, E.; Rubinstein, A.M.; Vlodavsky, I.; Elkin, M. Heparanase is preferentially expressed in human psoriatic lesions and induces development of psoriasiform skin inflammation in mice (2014), Cell. Mol. Life Sci., 71, 2347-2357.
Organisms: Homo sapiens, Mus musculus, Mus musculus BALB/c
Function: heparanase overexpressing transgenic mice in a model of 12-O-tetradecanoyl phorbol 12-myristate 13-acetate-induced cutaneous inflammation promotes development of mouse skin lesions that strongly recapitulate the human disease in terms of histomorphological appearance and molecularcellular characteristics [Mus musculus]; physiological function (heparanase is the sole mammalian endoglycosidase that cleaves heparan sulfate, the key polysaccharide of the ECM and basement membranes. Heparan sulfate is a ubiquitous macromolecule associated with the cell surface and extracellular matrix of a wide range of tissues and organs. Heparanase is preferentially expressed in human psoriatic lesions. The enzyme has the capacity to promote cancer progression. Enzyme involvement of heparanase in the pathogenesis of psoriasis and a role for the enzyme in facilitating abnormal interactions between immune and epithelial cell subsets of the affected skin) [Homo sapiens]; physiological function (the enzyme induces development of psoriasiform skin inflammation in mice. Enzymatic cleavage of heparan sulfate by heparanase profoundly affects a variety of pathophysiological processes, including inflammation, where heparanase activity is often associated with extracellular matrix remodeling, immunocyte activation,and release of chemokines anchored within the extracellular matrix network and cell surface. Heparanase of epidermal origin appears to facilitate abnormal activation of skin-infiltrating macrophages, thus generating psoriasis-like inflammation conditions, characterized by induction of STAT 3, enhanced NF-kappaB signaling, elevated expression of TNF-alpha and increased vascularization. Enzyme involvement of heparanase in the pathogenesis of psoriasis and a role for the enzyme in facilitating abnormal interactions between immune and epithelial cell subsets of the affected skin) [Mus musculus]
Source tissue: epidermis [Mus musculus, Homo sapiens]; epithelium [Mus musculus, Homo sapiens]; macrophage [Mus musculus, Homo sapiens]; skin [Mus musculus]; skin (heparanase is preferentially expressed by epidermal keratinocytes in human psoriatic lesions) [Homo sapiens]
Variants: generation of Hpa-tg mice in which transgenic heparanase is driven by a constitutive beta-actin promoter in a BALB/c genetic background. The skin of Hpa-tg mice has normal appearance and is characterized by an enhanced hair re-growth, no differences in proliferation of interfollicular keratinocytes between healthy Hpa-tg and wild-type mice. Heparanase overexpression preserves psoriasislike phenotype in mouse skin following multiple 12-O-tetradecanoyl phorbol 12-myristate 13-acetate application [Mus musculus]
Subunits: heterodimer (1 * 50000 + 1 * 8000, SDS-PAGE) [Homo sapiens]; monomer (1 * 65000, precursor polypeptide, SDS-PAGE) [Homo sapiens]
Molecular weight: 8000 Da (1 * 50000 + 1 * 8000, SDS-PAGE) [Homo sapiens]; 50000 Da (1 * 50000 + 1 * 8000, SDS-PAGE) [Homo sapiens]; 65000 Da (1 * 65000, precursor polypeptide, SDS-PAGE) [Homo sapiens]